Compound: (S)-5-Oxo-2,5-dihydrofuran-2-acetate
KEGG compound C14610
Also called: (+)-Muconolactone

[Properties]
* Formula: C6H6O4
* Exact mass: 142.0266
* Mol weight: 142.11

[Reactions]
* cis,cis-Muconate <=> (S)-5-Oxo-2,5-dihydrofuran-2-acetate (R06989, EC 5.5.1.1)
* (S)-5-Oxo-2,5-dihydrofuran-2-acetate <=> 2-Oxo-2,3-dihydrofuran-5-acetate (R06990, EC 5.3.3.4)

[Pathways]
* Benzoate degradation (map00362)
* Metabolic pathways (map01100)
* Microbial metabolism in diverse environments (map01120)
* Degradation of aromatic compounds (map01220)

[Modules]
* Catechol ortho-cleavage, catechol => 3-oxoadipate (M00568)

[Cross-references]
* PubChem: 17395610
* ChEBI: 48068
* PDB-CCD: MUC[PDBj]
* J-GLOBAL: J738.332K
